Curated chemical-gene interactions, Comparative Toxicogenomics Database
Organism: Cydia pomonella

The compound results in increased expression of mRNA:
- GSTD1 (PMID 24827500)

Effects on cell and tissue processes:
- the compound affects glutathione transferase activity (PMID 24827500)
- the compound results in decreased glutathione transferase activity (PMID 24827500)

Compound: chlorpyrifos-methyl (MeSH C007031)
